iNRG857_1313: Cofactor and Prosthetic Group Biosynthesis (part 1 of 2)
Organism: Escherichia coli O83:H1 str. NRG 857C
228 reactions and 180 genes.

1. Acyl-carrier protein synthase (ACPS1), EC 2.7.8.7
   Apoprotein + Coenzyme A → Acyl carrier protein + H+ + Adenosine 3',5'-bisphosphate  (cytosol)
   Genes: NRG857_17230 or acpS [NRG857_12725]
   MetaNetX MNXR95403

2. 4-amino-4-deoxychorismate synthase (ADCS), EC 2.6.1.85
   Chorismate + L-Glutamine → 4-amino-4-deoxychorismate + L-Glutamate  (cytosol)
   Genes: NRG857_16660 and NRG857_09060
   Rhea 11672, 11675; KEGG R01716; MetaNetX MNXR95440

3. 4-aminobenzoate synthase (ADCL), EC 4.1.3.38
   4-amino-4-deoxychorismate → 4-Aminobenzoate + H+ + Pyruvate  (cytosol)
   Genes: NRG857_05285
   Rhea 16201, 16203; KEGG R05553; MetaNetX MNXR95436

4. Dihydropteroate synthase (DHPS2), EC 2.5.1.15
   4-Aminobenzoate + 6-hydroxymethyl-dihydropterin pyrophosphate → Dihydropteroate + Diphosphate  (cytosol)
   Genes: folP [NRG857_15755]
   Rhea 19950, 19949; KEGG R03067; MetaNetX MNXR140085

5. Dihydrofolate synthase (DHFS), EC 6.3.2.12, 6.3.2.17
   ATP + Dihydropteroate + L-Glutamate → ADP + 7,8-Dihydrofolate + H+ + Phosphate  (cytosol)
   Genes: NRG857_11725
   Rhea 23585, 23587; KEGG R02237; MetaNetX MNXR140043

6. Dihydrofolate reductase (DHFR), EC 1.5.1.3
   7,8-Dihydrofolate + H+ + Nicotinamide adenine dinucleotide phosphate - reduced ⇌ Nicotinamide adenine dinucleotide phosphate + 5,6,7,8-Tetrahydrofolate  (cytosol)
   Genes: NRG857_08045 or folA [NRG857_00250]
   Rhea 15010, 15009; KEGG R00939; MetaNetX MNXR97401

7. 1-deoxy-D-xylulose 5-phosphate synthase (DXPS), EC 2.2.1.7
   Glyceraldehyde 3-phosphate + H+ + Pyruvate → CO2 + 1-deoxy-D-xylulose 5-phosphate  (cytosol)
   Genes: NRG857_01975
   Rhea 12605, 12607; KEGG R05636; MetaNetX MNXR97831

8. 1-deoxy-D-xylulose reductoisomerase (DXPRIi), EC 1.1.1.267
   1-deoxy-D-xylulose 5-phosphate + H+ + Nicotinamide adenine dinucleotide phosphate - reduced → 2-C-methyl-D-erythritol 4-phosphate + Nicotinamide adenine dinucleotide phosphate  (cytosol)
   Genes: NRG857_00885
   Rhea 13720, 13717; KEGG R05688; MetaNetX MNXR97830

9. 2-C-methyl-D-erythritol 4-phosphate cytidylyltransferase (MEPCT), EC 2.7.7.60
   2-C-methyl-D-erythritol 4-phosphate + CTP + H+ → 4-(cytidine 5'-diphospho)-2-C-methyl-D-erythritol + Diphosphate  (cytosol)
   Genes: ispD [NRG857_13465]
   Rhea 13430, 13429; KEGG R05633; MetaNetX MNXR96807

10. 4-(cytidine 5'-diphospho)-2-C-methyl-D-erythritol kinase (CDPMEK), EC 2.7.1.148
   4-(cytidine 5'-diphospho)-2-C-methyl-D-erythritol + ATP → 2-phospho-4-(cytidine 5'-diphospho)-2-C-methyl-D-erythritol + ADP + H+  (cytosol)
   Genes: ipk [NRG857_06185]
   Rhea 18437, 18440; KEGG R05634; MetaNetX MNXR96558

11. 2-C-methyl-D-erythritol 2,4-cyclodiphosphate synthase (MECDPS), EC 4.6.1.12
   2-phospho-4-(cytidine 5'-diphospho)-2-C-methyl-D-erythritol → 2-C-methyl-D-erythritol 2,4-cyclodiphosphate + CMP  (cytosol)
   Genes: ispF [NRG857_13460]
   Rhea 23864, 23867; KEGG R05637; MetaNetX MNXR101424

12. 2C-methyl-D-erythritol 2,4 cyclodiphosphate dehydratase (MECDPDH5)
   2-C-methyl-D-erythritol 2,4-cyclodiphosphate + 2 Flavodoxin reduced + H+ → 2 Flavodoxin semi oxidized + 1-hydroxy-2-methyl-2-(E)-butenyl 4-diphosphate + H2O  (cytosol)
   Genes: (NRG857_14210 and ispG [NRG857_12515]) or (NRG857_03090 and ispG [NRG857_12515])
   MetaNetX MNXR101450

13. 1-hydroxy-2-methyl-2-(E)-butenyl 4-diphosphate reductase (dmpp) (DMPPS), EC 1.17.1.2
   1-hydroxy-2-methyl-2-(E)-butenyl 4-diphosphate + H+ + Nicotinamide adenine dinucleotide - reduced → Dimethylallyl diphosphate + H2O + Nicotinamide adenine dinucleotide  (cytosol)
   Genes: ispH [NRG857_00140]
   MetaNetX MNXR97524

14. Dimethylallyltranstransferase (DMATT), EC 2.5.1.1
   Dimethylallyl diphosphate + Isopentenyl diphosphate → Geranyl diphosphate + Diphosphate  (cytosol)
   Genes: NRG857_01980
   Rhea 22410, 22409; KEGG R01658; MetaNetX MNXR97512

15. Geranyltranstransferase (GRTT), EC 2.5.1.10
   Geranyl diphosphate + Isopentenyl diphosphate → Farnesyl diphosphate + Diphosphate  (cytosol)
   Genes: NRG857_01980
   Rhea 19361, 19364; KEGG R02003; MetaNetX MNXR99634

16. Heme O synthase (HEMEOS), EC 2.5.1.-
   Farnesyl diphosphate + H2O + Protoheme → Heme O + Diphosphate  (cytosol)
   Genes: NRG857_02015
   Rhea 28073, 28070; KEGG R07411; MetaNetX MNXR100596

17. Octaprenyl pyrophosphate synthase (OCTDPS), EC 2.5.1.90
   Farnesyl diphosphate + 5 Isopentenyl diphosphate → All-trans-Octaprenyl diphosphate + 5 Diphosphate  (cytosol)
   Genes: NRG857_15805
   Rhea 27801, 27799; KEGG R09248; MetaNetX MNXR102153

18. 1,4-dihydroxy-2-naphthoate octaprenyltransferase (DHNAOT4), EC 2.5.1.74
   1,4-Dihydroxy-2-naphthoate + H+ + All-trans-Octaprenyl diphosphate → 2-Demethylmenaquinol 8 + CO2 + Diphosphate  (cytosol)
   Genes: NRG857_19620
   Rhea 30101, 30100; MetaNetX MNXR97408

19. S-adenosylmethione:2-demthylmenaquinole methyltransferase (menaquinone 8) (AMMQLT8), EC 2.1.1.163
   2-Demethylmenaquinol 8 + S-Adenosyl-L-methionine → S-Adenosyl-L-homocysteine + H+ + Menaquinol 8  (cytosol)
   Genes: ubiE [NRG857_19145]
   Rhea 30064, 30063; MetaNetX MNXR95819

20. Hydroxybenzoate octaprenyltransferase (HBZOPT), EC 2.5.1.39
   4-Hydroxybenzoate + All-trans-Octaprenyl diphosphate → 3-Octaprenyl-4-hydroxybenzoate + Diphosphate  (cytosol)
   Genes: ubiA [NRG857_20190]
   Rhea 27783, 27785; KEGG R05615; MetaNetX MNXR100566

21. Octaprenyl-hydroxybenzoate decarboxylase (OPHBDC), EC 4.1.1.98
   3-Octaprenyl-4-hydroxybenzoate + H+ → 2-Octaprenylphenol + CO2  (cytosol)
   Genes: NRG857_19185 and NRG857_11705
   Rhea 27778, 27780; KEGG R04986; MetaNetX MNXR102201

22. 2-Octaprenylphenol hydroxylase (OPHHX)
   2-Octaprenylphenol + 0.5 O2 → 2-Octaprenyl-6-hydroxyphenol  (cytosol)
   Genes: ubiB [NRG857_19155]
   MetaNetX MNXR102203

23. 2-octaprenyl-6-hydroxyphenol methylase (OHPHM), EC 2.1.1.222
   2-Octaprenyl-6-hydroxyphenol + S-Adenosyl-L-methionine → 2-Octaprenyl-6-methoxyphenol + S-Adenosyl-L-homocysteine + H+  (cytosol)
   Genes: NRG857_11320
   Rhea 27772, 27773; KEGG R04988; MetaNetX MNXR102170

24. 2-octaprenyl-6-methoxyphenol hydroxylase (OMPHHX)
   2-Octaprenyl-6-methoxyphenol + 0.5 O2 → 2-Octaprenyl-6-methoxy-1,4-benzoquinol  (cytosol)
   Genes: NRG857_14270
   MetaNetX MNXR138671

25. 2-Octaprenyl-6-methoxy-benzoquinol methylase (OMBZLM), EC 2.1.1.201
   2-Octaprenyl-6-methoxy-1,4-benzoquinol + S-Adenosyl-L-methionine → 2-Octaprenyl-3-methyl-6-methoxy- 1,4-benzoquinol + S-Adenosyl-L-homocysteine + H+  (cytosol)
   Genes: ubiE [NRG857_19145]
   Rhea 27774, 27777; MetaNetX MNXR115030

26. 2-Octaprenyl-3-methyl-6-methoxy-1,4-benzoquinol hydroxylase (OMMBLHX)
   2-Octaprenyl-3-methyl-6-methoxy- 1,4-benzoquinol + 0.5 O2 → 2-Octaprenyl-3-methyl-5-hydroxy-6-methoxy-1,4-benzoquinol  (cytosol)
   Genes: ubiF [NRG857_02990]
   MetaNetX MNXR138669

27. 3-Dimethylubiquinonol 3-methyltransferase (DMQMT), EC 2.1.1.64
   2-Octaprenyl-3-methyl-5-hydroxy-6-methoxy-1,4-benzoquinol + S-Adenosyl-L-methionine → S-Adenosyl-L-homocysteine + H+ + Ubiquinol-8  (cytosol)
   Genes: NRG857_11320
   Rhea 28682, 28680; MetaNetX MNXR97527

28. 2-Octaprenyl-3-methyl-6-methoxy-1,4-benzoquinol hydroxylase (anaerobic) (OMMBLHX3)
   2-Octaprenyl-3-methyl-6-methoxy- 1,4-benzoquinol + 2 ATP + 3 H2O + Nicotinamide adenine dinucleotide → 2-Octaprenyl-3-methyl-5-hydroxy-6-methoxy-1,4-benzoquinol + 2 ADP + 3 H+ + Nicotinamide adenine dinucleotide - reduced + 2 Phosphate  (cytosol)
   MetaNetX MNXR138670

29. 2-octaprenyl-6-methoxyphenol hydroxylase (anaerobic) (OMPHHX3)
   2-Octaprenyl-6-methoxyphenol + 2 ATP + 3 H2O + Nicotinamide adenine dinucleotide → 2-Octaprenyl-6-methoxy-1,4-benzoquinol + 2 ADP + 3 H+ + Nicotinamide adenine dinucleotide - reduced + 2 Phosphate  (cytosol)
   MetaNetX MNXR138672

30. 2-Octaprenylphenol hydroxylase (anaerobic) (OPHHX3)
   2-Octaprenylphenol + 2 ATP + 3 H2O + Nicotinamide adenine dinucleotide → 2-Octaprenyl-6-hydroxyphenol + 2 ADP + 3 H+ + Nicotinamide adenine dinucleotide - reduced + 2 Phosphate  (cytosol)
   MetaNetX MNXR102204

31. Undecaprenyl diphosphate synthase (UDCPDPS), EC 2.5.1.31
   Farnesyl diphosphate + 8 Isopentenyl diphosphate → 8 Diphosphate + Undecaprenyl diphosphate  (cytosol)
   Genes: NRG857_00890
   MetaNetX MNXR105043

32. Isopentenyl-diphosphate D-isomerase (IPDDI), EC 5.3.3.2
   Isopentenyl diphosphate ⇌ Dimethylallyl diphosphate  (cytosol)
   Genes: NRG857_14180
   Rhea 23286, 23287; KEGG R01123; MetaNetX MNXR100796

33. 1-hydroxy-2-methyl-2-(E)-butenyl 4-diphosphate reductase (ipdp) (IPDPS), EC 1.17.1.2
   1-hydroxy-2-methyl-2-(E)-butenyl 4-diphosphate + H+ + Nicotinamide adenine dinucleotide - reduced → H2O + Isopentenyl diphosphate + Nicotinamide adenine dinucleotide  (cytosol)
   Genes: ispH [NRG857_00140]
   MetaNetX MNXR100874

34. 2C-methyl-D-erythritol 2,4 cyclodiphosphate dehydratase (MECDPDH2)
   2-C-methyl-D-erythritol 2,4-cyclodiphosphate + Nicotinamide adenine dinucleotide - reduced → 1-hydroxy-2-methyl-2-(E)-butenyl 4-diphosphate + H2O + Nicotinamide adenine dinucleotide  (cytosol)
   Genes: ispG [NRG857_12515]
   MetaNetX MNXR101448

35. Pyridoxine 5'-phosphate synthase (PDX5PS)
   1-deoxy-D-xylulose 5-phosphate + Nicotinamide adenine dinucleotide + O-Phospho-4-hydroxy-L-threonine → CO2 + 2 H2O + H+ + Nicotinamide adenine dinucleotide - reduced + Pyridoxine 5'-phosphate + Phosphate  (cytosol)
   Genes: pdxA [NRG857_00280] and NRG857_12730
   MetaNetX MNXR102439

36. Pyridoxine 5'-phosphate oxidase (anaerboic (PDX5PO2)
   Nicotinamide adenine dinucleotide + Pyridoxine 5'-phosphate → H+ + Nicotinamide adenine dinucleotide - reduced + Pyridoxal 5'-phosphate  (cytosol)
   MetaNetX MNXR102437

37. D-alanine transaminase (ALATA_D2)
   D-Alanine + Pyridoxal 5'-phosphate → Pyridoxamine 5'-phosphate + Pyruvate  (cytosol)
   Genes: glyA [NRG857_12665] or NRG857_03930
   Rhea 28565, 28562; KEGG R01147; MetaNetX MNXR95697

38. Hypothetical enyme (HYPOE), EC 3.1.3.74
   H2O + Pyridoxamine 5'-phosphate → Phosphate + Pyridoxamine  (cytosol)
   Rhea 25135, 25138; KEGG R02494; MetaNetX MNXR100763

39. Pyridoxamine kinase (PYDAMK), EC 2.7.1.35
   ATP + Pyridoxamine → ADP + H+ + Pyridoxamine 5'-phosphate  (cytosol)
   Genes: pdxK [NRG857_12125]
   Rhea 25104, 25106; KEGG R02493; MetaNetX MNXR103357

40. Pyridoxamine 5'-phosphate oxidase (PYAM5PO), EC 1.4.3.5
   H2O + O2 + Pyridoxamine 5'-phosphate → Hydrogen peroxide + Ammonium + Pyridoxal 5'-phosphate  (cytosol)
   Genes: NRG857_08210
   Rhea 15818, 15819; KEGG R00277; MetaNetX MNXR103355

41. Alanine transaminase (ALATA_L2)
   L-Alanine + Pyridoxal 5'-phosphate → Pyridoxamine 5'-phosphate + Pyruvate  (cytosol)
   Genes: NRG857_03930 or glyA [NRG857_12665]
   Rhea 30025, 30026; MetaNetX MNXR95699

42. Pyridoxal 5-phosphate phosphatase (PYDXPP), EC 3.1.3.74
   H2O + Pyridoxal 5'-phosphate → Phosphate + Pyridoxal  (cytosol)
   Genes: NRG857_02110 or NRG857_18990 or NRG857_03395
   Rhea 20536, 20535; KEGG R00173; MetaNetX MNXR103368

43. Pyridoxal kinase (PYDXK), EC 2.7.1.35
   ATP + Pyridoxal → ADP + H+ + Pyridoxal 5'-phosphate  (cytosol)
   Genes: NRG857_08200 or pdxK [NRG857_12125]
   Rhea 10225, 10227; KEGG R00174; MetaNetX MNXR103361

44. Pyridoxine 5'-phosphate oxidase (PDX5POi), EC 1.4.3.5
   O2 + Pyridoxine 5'-phosphate → Hydrogen peroxide + Pyridoxal 5'-phosphate  (cytosol)
   Genes: NRG857_08210
   Rhea 15151, 15149; KEGG R00278; MetaNetX MNXR102438

45. Pyridoxine 5-phosphate phosphatase (PDXPP), EC 3.1.3.74
   H2O + Pyridoxine 5'-phosphate → Phosphate + Pyridoxine  (cytosol)
   Genes: NRG857_03395
   Rhea 25114, 25113; KEGG R01911; MetaNetX MNXR102440

46. Pyridoxine kinase (PYDXNK), EC 2.7.1.35
   ATP + Pyridoxine → ADP + H+ + Pyridoxine 5'-phosphate  (cytosol)
   Genes: pdxK [NRG857_12125]
   Rhea 25111, 25110; KEGG R01909; MetaNetX MNXR103362

47. Thiazole phosphate synthesis (THZPSN3)
   ATP + Dehydroglycine + 1-deoxy-D-xylulose 5-phosphate + H+ + IscS with bound sulfur + Nicotinamide adenine dinucleotide phosphate - reduced → 4-Methyl-5-(2-phosphoethyl)-thiazole + AMP + CO2 + 2 H2O + IscS sulfur acceptor protein + Nicotinamide adenine dinucleotide phosphate + Diphosphate  (cytosol)
   Genes: NRG857_12590 and NRG857_19920 and thiH [NRG857_19905] and NRG857_01990 and NRG857_19915
   MetaNetX MNXR104861

48. Thiamine-phosphate diphosphorylase (TMPPP), EC 2.5.1.3
   2-Methyl-4-amino-5-hydroxymethylpyrimidine diphosphate + 4-Methyl-5-(2-phosphoethyl)-thiazole + H+ → Diphosphate + Thiamin monophosphate  (cytosol)
   Genes: NRG857_19925
   Rhea 22328, 22329; KEGG R03223; MetaNetX MNXR104908

49. Thiamine-phosphate kinase (TMPK), EC 2.7.4.16
   ATP + Thiamin monophosphate → ADP + Thiamine diphosphate  (cytosol)
   Genes: NRG857_01960
   Rhea 15913, 15916; KEGG R00617; MetaNetX MNXR104907

50. Thiamin pyrophosphatase (TDP), EC 3.6.1.-, 3.6.1.15
   H2O + Thiamine diphosphate → H+ + Phosphate + Thiamin monophosphate  (cytosol)
   Genes: NRG857_05475
   Rhea 27998, 28000; KEGG R00615; MetaNetX MNXR104756

51. ThDP adenylyl transferase (ThDPAT), EC 2.7.7
   ADP + H+ + Thiamine diphosphate → Adenosine thiamine triphosphate + Phosphate  (cytosol)
   Rhea 35246, 35244; MetaNetX MNXR105006

52. ISC Cysteine desulfuration (ICYSDS)
   L-Cysteine + IscS sulfur acceptor protein → L-Alanine + IscS with bound sulfur  (cytosol)
   Genes: NRG857_12590
   MetaNetX MNXR100790

53. 8-amino-7-oxononanoate synthase (AOXSr2), EC 2.3.1.47
   L-Alanine + Pimeloyl-[acyl-carrier protein] → 8-Amino-7-oxononanoate + Acyl carrier protein + CO2  (cytosol)
   Genes: NRG857_03455
   KEGG R10124; MetaNetX MNXR95855

54. Adenosylmethionine-8-amino-7-oxononanoate transaminase (AMAOTr), EC 2.6.1.62
   8-Amino-7-oxononanoate + S-Adenosyl-L-methionine ⇌ S-Adenosyl-4-methylthio-2-oxobutanoate + 7,8-Diaminononanoate  (cytosol)
   Genes: NRG857_03445
   Rhea 16863, 16861; KEGG R03231; MetaNetX MNXR95806

55. Dethiobiotin synthase (DBTS), EC 6.3.3.3
   ATP + CO2 + 7,8-Diaminononanoate → ADP + Dethiobiotin + 3 H+ + Phosphate  (cytosol)
   Genes: bioD [NRG857_03465]
   Rhea 15807, 15808; KEGG R03182; MetaNetX MNXR97180

56. Biotin synthase (BTS5)
   [2Fe-2S] iron-sulfur cluster + S-Adenosyl-L-methionine + Dethiobiotin → [2Fe-1S] desulfurated iron-sulfur cluster + Biotin + 5'-Deoxyadenosine + H+ + L-Methionine  (cytosol)
   Genes: NRG857_03450
   MetaNetX MNXR96344

57. ISC [2Fe-2S] regeneration (I2FE2SR)
   [2Fe-1S] desulfurated iron-sulfur cluster + IscS with bound sulfur + IscU scaffold protein → 4 H+ + IscS sulfur acceptor protein + IscU with bound [2Fe-2S] cluster  (cytosol)
   Genes: NRG857_12590 and NRG857_12585
   MetaNetX MNXR100766

58. ISC [2Fe-2S] Synthesis II (I2FE2SS2)
   Flavin adenine dinucleotide reduced + 2 Fe2+ + 2 IscS with bound sulfur + IscU with bound [2Fe-2S] cluster → Flavin adenine dinucleotide oxidized + 6 H+ + 2 IscS sulfur acceptor protein + IscU with two bound [2Fe-2S] clusters  (cytosol)
   Genes: cyaY [NRG857_18895] and NRG857_12590 and NRG857_12585
   MetaNetX MNXR100768

59. ISC [4Fe-4S] Reduction (I4FE4SR)
   Flavin adenine dinucleotide reduced + 2 H+ + IscU with two bound [2Fe-2S] clusters → Flavin adenine dinucleotide oxidized + IscU with bound [4Fe-4S] cluster  (cytosol)
   Genes: NRG857_12585
   MetaNetX MNXR100770

60. ISC [4Fe-4S] Transfer (I4FE4ST)
   4 H+ + IscU with bound [4Fe-4S] cluster → [4Fe-4S] iron-sulfur cluster + IscU scaffold protein  (cytosol)
   Genes: iscA [NRG857_12580] and NRG857_12585
   MetaNetX MNXR100771

61. Iron-sulfur cluster damage (peroxide, spontaneous) (FESD1s)
   2 [4Fe-4S] iron-sulfur cluster + Hydrogen peroxide + 2 H+ → 2 [3Fe-4S] damaged iron-sulfur cluster + 2 Iron (Fe3+) + 2 H2O  (cytosol)
   Genes: none (spontaneous)
   MetaNetX MNXR99585

62. Iron-sulfur cluster repair (FESR)
   [3Fe-4S] damaged iron-sulfur cluster + Fe2+ → [4Fe-4S] iron-sulfur cluster  (cytosol)
   Genes: NRG857_21430
   MetaNetX MNXR99587

63. Iron-sulfur cluster damage (nitrous oxide, spontaneous) (FESD2s)
   2 [4Fe-4S] iron-sulfur cluster + 2 H+ + 2 Nitric oxide → 2 [3Fe-4S] damaged iron-sulfur cluster + 2 Iron (Fe3+) + H2O + Nitrous oxide  (cytosol)
   Genes: none (spontaneous)
   MetaNetX MNXR99586

64. Fe(III) reduction (FE3Ri)
   Flavin adenine dinucleotide reduced + 2 Iron (Fe3+) → Flavin adenine dinucleotide oxidized + 2 Fe2+ + 2 H+  (cytosol)
   Genes: fre [NRG857_19190]
   Rhea 30155, 30157; MetaNetX MNXR99524

65. Ferrochelatase (FCLT), EC 4.99.1.1
   Fe2+ + Protoporphyrin → 2 H+ + Protoheme  (cytosol)
   Genes: hemH [NRG857_02250]
   Rhea 22585, 22586; KEGG R00310; MetaNetX MNXR99471

66. ISC [2Fe-2S] Synthesis (I2FE2SS)
   Flavin adenine dinucleotide reduced + 2 Fe2+ + 2 IscS with bound sulfur + IscU scaffold protein → Flavin adenine dinucleotide oxidized + 6 H+ + 2 IscS sulfur acceptor protein + IscU with bound [2Fe-2S] cluster  (cytosol)
   Genes: cyaY [NRG857_18895] and NRG857_12590 and NRG857_12585
   MetaNetX MNXR100767

67. ISC [2Fe-2S] Transfer (I2FE2ST)
   4 H+ + IscU with bound [2Fe-2S] cluster → [2Fe-2S] iron-sulfur cluster + IscU scaffold protein  (cytosol)
   Genes: iscA [NRG857_12580] and NRG857_12585
   MetaNetX MNXR100769

68. Sirohydrochlorin ferrochelatase (SHCHF), EC 4.99.1.4
   Fe2+ + Sirohydrochlorin → 3 H+ + Siroheme  (cytosol)
   Genes: cysG [NRG857_16700]
   Rhea 24360, 24361; KEGG R02864; MetaNetX MNXR104375

69. SUF [2Fe-2S] Synthesis (S2FE2SS)
   ATP + Flavin adenine dinucleotide reduced + 2 Fe2+ + H2O + SufBCD scaffold complex + 2 SufSE with bound sulfur → ADP + Flavin adenine dinucleotide oxidized + 7 H+ + Phosphate + SufBCD with bound [2Fe-2S] cluster + 2 SufSE sulfur acceptor complex  (cytosol)
   Genes: cyaY [NRG857_18895] and NRG857_08430 and sufC [NRG857_08425] and NRG857_08420 and NRG857_08410 and NRG857_08415
   MetaNetX MNXR104150

70. SUF [2Fe-2S] Synthesis II (S2FE2SS2)
   ATP + Flavin adenine dinucleotide reduced + 2 Fe2+ + H2O + SufBCD with bound [2Fe-2S] cluster + 2 SufSE with bound sulfur → ADP + Flavin adenine dinucleotide oxidized + 7 H+ + Phosphate + SufBCD with two bound [2Fe-2S] clusters + 2 SufSE sulfur acceptor complex  (cytosol)
   Genes: cyaY [NRG857_18895] and NRG857_08430 and sufC [NRG857_08425] and NRG857_08420 and NRG857_08410 and NRG857_08415
   MetaNetX MNXR104151

71. SUF [4Fe-4S] Reduction (S4FE4SR)
   Flavin adenine dinucleotide reduced + 2 H+ + SufBCD with two bound [2Fe-2S] clusters → Flavin adenine dinucleotide oxidized + SufBCD with bound [4Fe-4S] cluster  (cytosol)
   Genes: NRG857_08430 and sufC [NRG857_08425] and NRG857_08420
   MetaNetX MNXR104171

72. SUF [4Fe-4S] Transfer (S4FE4ST)
   4 H+ + SufBCD with bound [4Fe-4S] cluster → [4Fe-4S] iron-sulfur cluster + SufBCD scaffold complex  (cytosol)
   Genes: sufA [NRG857_08435] and NRG857_08430 and sufC [NRG857_08425] and NRG857_08420
   MetaNetX MNXR104172

73. Lipoate synthase (LIPOS)
   [4Fe-4S] iron-sulfur cluster + 2 S-Adenosyl-L-methionine + H+ + Nicotinamide adenine dinucleotide + Octanoate (protein bound) → [2Fe-2S] iron-sulfur cluster + 2 5'-Deoxyadenosine + 2 Fe2+ + Lipoate (protein bound) + 2 L-Methionine + Nicotinamide adenine dinucleotide - reduced  (cytosol)
   Genes: NRG857_02855
   MetaNetX MNXR101090

74. 5'-deoxyadenosine nuclosidase (5DOAN)
   5'-Deoxyadenosine + H2O → 5'-deoxyribose + Adenine  (cytosol)
   Genes: NRG857_00825
   Rhea 29862, 29860; MetaNetX MNXR95069

75. SUF [2Fe-2S] regeneration (S2FE2SR)
   [2Fe-1S] desulfurated iron-sulfur cluster + ATP + H2O + SufBCD scaffold complex + SufSE with bound sulfur → ADP + 5 H+ + Phosphate + SufBCD with bound [2Fe-2S] cluster + SufSE sulfur acceptor complex  (cytosol)
   Genes: NRG857_08430 and sufC [NRG857_08425] and NRG857_08420 and NRG857_08410 and NRG857_08415
   MetaNetX MNXR104149

76. SUF [2Fe-2S] Transfer (S2FE2ST)
   4 H+ + SufBCD with bound [2Fe-2S] cluster → [2Fe-2S] iron-sulfur cluster + SufBCD scaffold complex  (cytosol)
   Genes: sufA [NRG857_08435] and NRG857_08430 and sufC [NRG857_08425] and NRG857_08420
   MetaNetX MNXR104152

77. SUF Cysteine desulfuration (SCYSDS)
   L-Cysteine + SufSE sulfur acceptor complex → L-Alanine + SufSE with bound sulfur  (cytosol)
   Genes: NRG857_08410 and NRG857_08415
   MetaNetX MNXR104298

78. MoaD sulfuration (nadh, assumed) (MOADSUx)
   IscS with bound sulfur + MoaD Protein with bound AMP + Nicotinamide adenine dinucleotide - reduced → AMP + IscS sulfur acceptor protein + MoaD Protein with thiocarboxylate + Nicotinamide adenine dinucleotide  (cytosol)
   Genes: NRG857_12590 and moaD [NRG857_03495]
   MetaNetX MNXR101682

79. Molybdopterin synthase (MPTS)
   Cyclic pyranopterin monophosphate + Copper + 2 MoaD Protein with thiocarboxylate → 5 H+ + 2 MoaD Protein with carboxylate + Molybdopterin  (cytosol)
   Genes: moaD [NRG857_03495] and moaE [NRG857_03500]
   MetaNetX MNXR143253

80. Molybdopterin synthase sulfurylase (MPTSS)
   ATP + H+ + MoaD Protein with carboxylate → MoaD Protein with bound AMP + Diphosphate  (cytosol)
   Genes: NRG857_03705
   MetaNetX MNXR101736

81. Molybdopterin adenylyltransferase (MPTAT), EC 2.7.7.75
   ATP + H+ + Molybdopterin → Adenylated molybdopterin + Diphosphate  (cytosol)
   Genes: mogA [NRG857_00050]
   Rhea 31333, 31334; KEGG R09726; MetaNetX MNXR101730

82. Bis-molybdenum cofactor synthase (BMOCOS)
   Molybdenum cofactor + Adenylated molybdopterin → AMP + Bis-molybdenum cofactor + Copper  (cytosol)
   Genes: NRG857_03710
   MetaNetX MNXR138144

83. Bis-molybdopterin guanine dinucleotide synthase (single GDP) (BMOGDS1)
   Bis-molybdenum cofactor + GTP + H+ → Bis-molybdopterin mono-guanine dinucleotide + Diphosphate  (cytosol)
   Genes: mobA [NRG857_19230] or (mobA [NRG857_19230] and NRG857_19225)
   MetaNetX MNXR96315

84. Bis-molybdopterin guanine dinucleotide synthase (BMOGDS2)
   Bis-molybdopterin mono-guanine dinucleotide + GTP + H+ → Bis-molybdopterin guanine dinucleotide + Diphosphate  (cytosol)
   Genes: mobA [NRG857_19230] or (mobA [NRG857_19230] and NRG857_19225)
   MetaNetX MNXR96316

85. Tungsten bispterin cofactor synthase (BWCOS)
   Adenylated molybdopterin + Tungsten binding cofactor → AMP + Tungsten bispterin cofactor + Copper  (cytosol)
   Genes: NRG857_03710
   MetaNetX MNXR138151

86. Tungsten bispterin guanine dinucleotide synthase (single GDP) (BWCOGDS1)
   Tungsten bispterin cofactor + GTP + H+ → Tungsten bispterin cofactor mono-guanine dinucleotide + Diphosphate  (cytosol)
   Genes: mobA [NRG857_19230] or (mobA [NRG857_19230] and NRG857_19225)
   MetaNetX MNXR96356

87. Tungsten bispterin guanine dinucleotide synthase (BWCOGDS2)
   Tungsten bispterin cofactor mono-guanine dinucleotide + GTP + H+ → Tungsten bispterin cofactor guanine dinucleotide + Diphosphate  (cytosol)
   Genes: mobA [NRG857_19230] or (mobA [NRG857_19230] and NRG857_19225)
   MetaNetX MNXR96357

88. Molybdenum cofactor synthase (MOCOS)
   2 H+ + Molybdate + Adenylated molybdopterin → AMP + Copper + H2O + Molybdenum cofactor  (cytosol)
   Genes: NRG857_03710
   MetaNetX MNXR138626

89. Molybdopterin cytidine dinucleotide synthase (MOCDS)
   CTP + H+ + Molybdenum cofactor → Molybdopterin cytosine dinucleotide + Diphosphate  (cytosol)
   Genes: NRG857_14120
   MetaNetX MNXR138625

90. Molybdopterin guanine dinucleotide synthase (MOGDS)
   GTP + H+ + Molybdenum cofactor → Molybdopterin guanine dinucleotide + Diphosphate  (cytosol)
   Genes: mobA [NRG857_19230] or (mobA [NRG857_19230] and NRG857_19225)
   MetaNetX MNXR138629

91. Tungsten pterin cofactor synthase (WCOS)
   2 H+ + Adenylated molybdopterin + Tungstate → AMP + Copper + H2O + Tungsten binding cofactor  (cytosol)
   Genes: NRG857_03710
   MetaNetX MNXR138920

92. Thiazole phosphate synthesis (THZPSN)
   ATP + L-Cysteine + 1-deoxy-D-xylulose 5-phosphate + L-Tyrosine → 4-Hydroxy-benzyl alcohol + 4-Methyl-5-(2-phosphoethyl)-thiazole + L-Alanine + AMP + CO2 + H2O + H+ + Diphosphate  (cytosol)
   Genes: NRG857_12590 and NRG857_19920 and (thiH [NRG857_19905] and thiG [NRG857_19910]) and NRG857_01990 and NRG857_19915
   MetaNetX MNXR104858

93. Gamma-glutamylcysteine synthetase (GLUCYS), EC 6.3.2.2
   ATP + L-Cysteine + L-Glutamate → ADP + Gamma-L-Glutamyl-L-cysteine + H+ + Phosphate  (cytosol)
   Genes: NRG857_13165
   Rhea 13285, 13287; KEGG R00894; MetaNetX MNXR100074

94. Glutathione synthetase (GTHS), EC 6.3.2.3
   ATP + Gamma-L-Glutamyl-L-cysteine + Glycine → ADP + Reduced glutathione + H+ + Phosphate  (cytosol)
   Genes: NRG857_14475
   Rhea 13558, 13557; KEGG R00497; MetaNetX MNXR100450

95. Formaldehyde glutathione ligase (spontaneous) (FALGTHLs), EC 4.4.1.22
   Formaldehyde + Reduced glutathione ⇌ Hydroxymethylglutathione  (cytosol)
   Genes: none (spontaneous)
   Rhea 22488, 22490; KEGG R06982; MetaNetX MNXR99239

96. Formaldehyde dehydrogenase (FALDH2), EC 1.1.1.284
   Hydroxymethylglutathione + Nicotinamide adenine dinucleotide ⇌ S-Formylglutathione + H+ + Nicotinamide adenine dinucleotide - reduced  (cytosol)
   Genes: NRG857_01685
   Rhea 19985, 19987; KEGG R06983; MetaNetX MNXR99237

97. S-Formylglutathione hydralase (SFGTHi), EC 3.1.2.12
   S-Formylglutathione + H2O → Formate + Reduced glutathione + H+  (cytosol)
   Genes: NRG857_10940 or NRG857_01680
   Rhea 14963, 14964; KEGG R00527; MetaNetX MNXR104357

98. Glutathione oxidoreductase (GTHOr), EC 1.8.1.7
   Oxidized glutathione + H+ + Nicotinamide adenine dinucleotide phosphate - reduced ⇌ 2 Reduced glutathione + Nicotinamide adenine dinucleotide phosphate  (cytosol)
   Genes: NRG857_17365
   Rhea 11740, 11743; KEGG R00115; MetaNetX MNXR100098

99. Glutamyl-tRNA synthetase (GLUTRS), EC 6.1.1.17, 6.1.1.24
   ATP + L-Glutamate + TRNA (Glu) → AMP + L-Glutamyl-tRNA(Glu) + Diphosphate  (cytosol)
   Genes: gltX [NRG857_12045]
   KEGG R05578; MetaNetX MNXR100295

100. Glutamyl-tRNA reductase (GLUTRR), EC 1.2.1.70
   L-Glutamyl-tRNA(Glu) + H+ + Nicotinamide adenine dinucleotide phosphate - reduced → L-Glutamate 1-semialdehyde + Nicotinamide adenine dinucleotide phosphate + TRNA (Glu)  (cytosol)
   Genes: hemA [NRG857_06195]
   KEGG R04109; MetaNetX MNXR100294

101. Glutamate-1-semialdehyde aminotransferase (G1SAT), EC 5.4.3.8
   L-Glutamate 1-semialdehyde ⇌ 5-Amino-4-oxopentanoate  (cytosol)
   Genes: NRG857_00800
   Rhea 14265, 14267; KEGG R02272; MetaNetX MNXR99850

102. Porphobilinogen synthase (PPBNGS), EC 4.2.1.24
   2 5-Amino-4-oxopentanoate → 2 H2O + H+ + Porphobilinogen  (cytosol)
   Genes: NRG857_01735
   Rhea 24064, 24066; KEGG R00036; MetaNetX MNXR103095

103. Hydroxymethylbilane synthase (HMBS), EC 2.5.1.61, 4.3.1.8
   H2O + 4 Porphobilinogen → Hydroxymethylbilane + 4 Ammonium  (cytosol)
   Genes: hemC [NRG857_18885]
   Rhea 13187, 13186; KEGG R00084; MetaNetX MNXR100658

104. Uroporphyrinogen-III synthase (UPP3S), EC 4.2.1.75
   Hydroxymethylbilane → H2O + Uroporphyrinogen III  (cytosol)
   Genes: hemD [NRG857_18880]
   Rhea 18966, 18968; KEGG R03165; MetaNetX MNXR105139

105. Uroporphyrinogen methyltransferase (UPP3MT), EC 2.1.1.107
   2 S-Adenosyl-L-methionine + Uroporphyrinogen III → 2 S-Adenosyl-L-homocysteine + Dihydrosirohydrochlorin + H+  (cytosol)
   Genes: NRG857_18875 or cysG [NRG857_16700]
   Rhea 32462, 32461; KEGG R03194; MetaNetX MNXR105137

106. Sirohydrochlorin dehydrogenase (NAD) (SHCHD2), EC 1.3.1.76
   Dihydrosirohydrochlorin + Nicotinamide adenine dinucleotide → H+ + Nicotinamide adenine dinucleotide - reduced + Sirohydrochlorin  (cytosol)
   Genes: cysG [NRG857_16700]
   Rhea 15613, 15614; KEGG R03947; MetaNetX MNXR104373

107. Sirohydrochlorin cobaltochelatase (DSCLCOCH), EC 4.99.1.3
   Co2+ + Dihydrosirohydrochlorin → Cobalt-precorrin-2 + 2 H+  (cytosol)
   Genes: cysG [NRG857_16700]
   Rhea 26269, 26270; MetaNetX MNXR97796

108. Uroporphyrinogen decarboxylase (uroporphyrinogen III) (UPPDC1), EC 4.1.1.37
   4 H+ + Uroporphyrinogen III → 4 CO2 + Coproporphyrinogen III  (cytosol)
   Genes: hemE [NRG857_19945]
   Rhea 19868, 19865; KEGG R03197; MetaNetX MNXR105140

109. Coproporphyrinogen oxidase (O2 required) (CPPPGO), EC 1.3.3.3
   Coproporphyrinogen III + 2 H+ + O2 → 2 CO2 + 2 H2O + Protoporphyrinogen IX  (cytosol)
   Genes: NRG857_12200
   Rhea 18257, 18258; KEGG R03220; MetaNetX MNXR96880

110. Protoporphyrinogen oxidase (aerobic) (PPPGO), EC 1.3.3.4
   1.5 O2 + Protoporphyrinogen IX → 3 H2O + Protoporphyrin  (cytosol)
   Genes: hemG [NRG857_19220]
   MetaNetX MNXR103128

111. Protoporphyrinogen oxidase (anaerobic) (PPPGO3), EC 1.3.3.4
   3 Fumarate + Protoporphyrinogen IX → Protoporphyrin + 3 Succinate  (cytosol)
   Genes: hemG [NRG857_19220]
   MetaNetX MNXR103130

112. Oxygen Independent coproporphyrinogen-III oxidase (CPPPGO2), EC 1.3.98.3, 1.3.99.22
   2 S-Adenosyl-L-methionine + Coproporphyrinogen III → 2 CO2 + 2 5'-Deoxyadenosine + 2 L-Methionine + Protoporphyrinogen IX  (cytosol)
   Genes: NRG857_19280
   Rhea 15425, 15427; KEGG R06895; MetaNetX MNXR96881